Set: FAHLGREN_24_NT_SIRNA_BIN_DN
Species: Arabidopsis thaliana
Database: PlantGSEA
Description: Under-represented 24 nt siRNA bins (Table S5 PubmedID:19307293)
Collection: Literature

Genes (39):
AGL12, ALY1, AOP1, APR2, AT1G26380, AT1G61320, AT1G62170, AT1G62910, AT1G63130, AT1G63150, AT2G05160, AT2G15630, AT2G27229, AT3G20930, AT3G28750, AT3G43580, AT3G57480, AT4G04180, AT4G04223, AT4G24300, AT4G31200, AT5G02370, AT5G05830, AT5G17470, AT5G35230,
AT5G35730, AT5G38005, AT5G39560, AT5G44910, AT5G46295, DML1, GRF1, HAK5, PAP14, PR4, RIC5, RPAC43, RPF3, WRKY59
